azacyclonol
Homo sapiens, Comparative Toxicogenomics Database, MeSH C100095

Interactions in context:
- ABCB1 protein affects the transport of azacyclonol (PMID 10350002)
